# X-X:*-O0:O0+O1a-O0+O1a
KEGG reaction class RC00956 (atom-type changes at the reaction centre, the different atoms and the matched atoms)

Substrate-product pairs:
* Chloric acid / Chlorous acid

Reactions:
* Chloric acid + Reduced acceptor <=> Chlorous acid + Acceptor + H2O (R03575)
